Ortholog: calcipressin-2
KEGG ortholog K17903
Symbol: RCAN2, ZAKI4

## Pathways
  Thyroid hormone signaling pathway (map04919)

## Genes in model organisms
  Homo sapiens (human): RCAN2
  Mus musculus (house mouse): Rcan2
  Rattus norvegicus (rat): Rcan2
  Danio rerio (zebrafish): rcan2

## References
  Davies KJ et al. Renaming the DSCR1/Adapt78 gene family as RCAN: regulators of calcineurin. FASEB J 21:3023-8 (2007) doi:10.1096/fj.06-7246com
  Miyazaki T et al. Molecular cloning of a novel thyroid hormone-responsive gene, ZAKI-4, in human skin fibroblasts. J Biol Chem 271:14567-71 (1996) PMID:8662924
